Thomas2014 - The effect of aspirin resistance on platelet metabolism (constraint-based modelling) (BioModels MODEL1401290000): Salvage Pathway
Organism: an unnamed organism
3 reactions and 2 genes.

- 5-Phospho-alpha-D-ribose 1-diphosphate cytosol + Adenine cytosol → Diphosphate cytosol + AMP cytosol in the cytosol. adenine phosphoribosyltransferase (EC 2.4.2.7, 2.4.2.8), encoded by 353.
- 5-Phospho-alpha-D-ribose 1-diphosphate cytosol + Guanine cytosol → Diphosphate cytosol + GMP cytosol in the cytosol. guanine phosphoribosyltransferase (EC 2.4.2.22, 2.4.2.7, 2.4.2.8), encoded by 3251.
- 5-Phospho-alpha-D-ribose 1-diphosphate cytosol + Hypoxanthine cytosol → Diphosphate cytosol + IMP cytosol in the cytosol. hypoxanthine phosphoribosyltransferase (Hypoxanthine) (EC 2.4.2.8), encoded by 3251.